sNPF
Organism: Drosophila melanogaster
Protein name: Short neuropeptide F

Receptors in cell-cell communication lists:
- sNPF-R: listed by FlyPhoneDB, FlyPhoneDB2; other; high rank; annotation